Organism: Pseudomonas aeruginosa (strain UCBPP-PA14)

Sub-pathway: deamido-NAD(+) from nicotinate D-ribonucleotide
Step 1 of 1: Probable nicotinate-nucleotide adenylyltransferase, gene nadD (PA14_12020), UniProt Q02SH3, EC 2.7.7.18
  nicotinate beta-D-ribonucleotide + ATP + H(+) = deamido-NAD(+) + diphosphate [RHEA:22860]
  Function: Catalyzes the reversible adenylation of nicotinate mononucleotide (NaMN) to nicotinic acid adenine dinucleotide (NaAD).
  Evidence for the pathway: by sequence model

Sub-pathway: NAD(+) from deamido-NAD(+) (ammonia route)
Step 1 of 1: NH(3)-dependent NAD(+) synthetase, gene nadE (PA14_64980), UniProt Q02F98, EC 6.3.1.5
  deamido-NAD(+) + NH4(+) + ATP = AMP + diphosphate + NAD(+) + H(+) [RHEA:21188]
  Function: Catalyzes the ATP-dependent amidation of deamido-NAD to form NAD. Uses ammonia as a nitrogen source.
  Evidence for the pathway: by sequence model

Sub-pathway: quinolinate from iminoaspartate
Step 1 of 1: Quinolinate synthase, gene nadA (PA14_51330), UniProt Q02IG9, EC 2.5.1.72
  iminosuccinate + dihydroxyacetone phosphate => quinolinate + phosphate + 2 H2O + H(+) [RHEA:25888]
  Cofactors: [4Fe-4S] cluster
  Location: Cytoplasm
  Evidence for the pathway: by sequence model

Pathway: NAD(+) biosynthesis (cofactor biosynthesis) in Pseudomonas aeruginosa (strain UCBPP-PA14).
